Regulon: BglR2 regulon
Organism: Caulobacter crescentus CB15
Source: RegPrecise 3
Regulator type: Transcription factor
Regulation mode: repressor
Size: 8 genes in 3 operons
Method: comparative genomics reconstruction; positions are relative to the first gene's start codon
Biological process: Beta-glucosides utilization
Effector: Beta-glucoside; Glucose
Regulator family: LacI
Regulator locus tag: CC0969
Regulog: BglR2 - Caulobacterales

Regulated operons:
- omp(Bgl)2-thl2-thl3. Site: AAATGACAACGTTGACATTC at -273 (score 6.4). Genes: omp(Bgl)2 (CC0970): TonB-dependent uoter membrane transporter for beta-glucosides; thl2 (CC0971): tryptophan halogenase, putative; thl3 (CC0972): tryptophan halogenase, putative.
- bglR2-bglX2. Site: GAATGTCAACGTTGTCATTT at -421 (score 6.4). Genes: bglR2 (CC0969): Transcriptional regulator of beta-glucoside utilization, LacI family; bglX2 (CC0968): Beta-glucosidase (EC 3.2.1.21).
- glcT-CC1104-bglX3. Site: GGTTGACAACGTTGTCACGT at -124 (score 5.8). Genes: glcT (CC1103): Predicted glucose transporter in beta-glucoside utilization gene cluster; CC1104: sodium:dicarboxylate symporter family protein; bglX3 (CC1105): Beta-glucosidase (EC 3.2.1.21).
